MNXR146086: pimeloyl-[acyl-carrier protein] methyl ester esterase

Reaction: H(+) + pimeloyl-pantetheine-4-phosphorylserine residue + methanol = pimeloyl-pantetheine-4-phosphorylserine methyl ester residue + H2O
Mass and charge balanced.
Compounds:
- H(+) (MNXM1; mnx:PROTON), H, charge 1, SMILES [H+]
- pimeloyl-pantetheine-4-phosphorylserine residue (MNXM727685; chebi:78846), C21H34N3O11PS*2, charge -2, SMILES [*]N[C@@H](COP(=O)([O-])OCC(C)(C)[C@@H](O)C(=O)NCCC(=O)NCCSC(=O)CCCCCC(=O)[O-])C([*])=O
- methanol (MNXM729799; chebi:17790), CH4O, charge 0, SMILES [H]OC([H])([H])[H]
- pimeloyl-pantetheine-4-phosphorylserine methyl ester residue (MNXM727681; chebi:82735), C22H37N3O11PS*2, charge -1, SMILES [*]N[C@@H](COP(=O)([O-])OCC(C)(C)[C@@H](O)C(=O)NCCC(=O)NCCSC(=O)CCCCCC(=O)OC)C([*])=O
- H2O (WATER; mnx:WATER), H2O, charge 0, SMILES [H]O[H]
EC numbers: 3.1.1.85 (pimeloyl-[acyl-carrier protein] methyl ester esterase)

The same reaction in each source database:
- MetaCyc RXN-11483: a pimeloyl-[acp] methyl ester + H2O => a pimeloyl-[acp] + methanol + H+
